Organism: Mus musculus
Assembly: Heteropentamer

Components:
1. Cacna2d1 processed chain (Voltage-dependent calcium channel subunit alpha-2/delta-1, UniProt O08532-PRO_0000005003), 1 copy
2. Cacna2d1 processed chain (Voltage-dependent calcium channel subunit alpha-2/delta-1, UniProt O08532-PRO_0000005004), 1 copy
3. Cacng1 (Voltage-dependent calcium channel gamma-1 subunit, UniProt O70578), 1 copy
4. Cacna1s (Voltage-dependent L-type calcium channel subunit alpha-1S, UniProt Q02789), 1 copy
5. Cacnb1 (Voltage-dependent L-type calcium channel subunit beta-1, UniProt Q8R3Z5), 1 copy

Rhea reactions: RHEA:29671
Evidence: biological system reconstruction evidence based on orthology evidence used in manual assertion (ECO:0005544)
References: PMID 15111104, PMID 16382099, PMID 27273705

Complex: Cav1.1 voltage-gated calcium channel complex, CACNA2D1-CACNB1-CACNG1 variant
Complex Portal accession: CPX-3191
Also called: Skeletal muscle dihydropyridin receptor complex; Skeletal muscle VGCC complex; Cav1.1 L‐type channel complex

Voltage‐gated calcium channel which reacts to membrane depolarization by opening to allow Ca2+ to move down an electrochemical gradient. The L-type, high voltage-activated Cav1.1 channel is responsible for the excitation-contraction coupling that causes contraction of skeletal muscles in response to changes in membrane potential, relaying an excitatory depolarization in the T-tubular membrane to the calcium release channel in the sarcoplasmic membrane.. The action potential-induced conformational changes of the complex activates the type 1 ryanodine receptor ( [RyR1: CPX-3135, RyR3: CPX-3162]), which releases Ca2+ from the sarcoplasmic reticulum, triggering muscle contraction.

Properties: The transmembrane regions of the alpha1 subunits all share the canonical voltage-gated ion channel fold, consisting of four homologous repeats, each containing six transmembrane helices (S1-S6), are interwoven in a domain-swapped manner. The four sets of S5 and S6 segments enclose the central pore domain, which is responsible for the selective Ca2+ permeation. The S1-S4 segments in each repeat constitute the voltage sensing domains that undergo conformational shifts in response to membrane potential changes, transmitting the electric signals to pore gating. Beta subunits bind via their guanylate kinase domain to the alpha1 subunit, increasing folding of the channels and protecting the channels from endoplasmic reticulum (ER)‐associated proteasomal degradation. The alpha2delta subunit produces an additional increase in current density.

Gene Ontology: calcium ion binding (GO:0005509); L-type voltage-gated calcium channel complex (GO:1990454); voltage-gated calcium channel activity (GO:0005245); positive regulation of muscle contraction (GO:0045933); calcium ion transmembrane transport (GO:0070588); T-tubule (GO:0030315)